MNXR146020: Phosphatidylinositol-3,4-bisphosphate 4-phosphatase

Reaction: 1-phosphatidyl-1D-myo-inositol 3-phosphate(3-) (MNXM726047) + phosphate (MNXM9) = 1-phosphatidyl-1D-myo-inositol 3,4-bisphosphate(5-) (MNXM732422) + H2O (WATER)
Not balanced or not checked.
EC numbers: 3.1.3.66 (phosphatidylinositol-3,4-bisphosphate 4-phosphatase)

The same reaction in each source database:
- BiGG PI34P4P (Phosphatidylinositol-3,4-bisphosphate 4-phosphatase): Phosphate + 1-phosphatidyl-1D-myo-inositol 3-phosphate(3-) = H2O H2O + 1-phosphatidyl-1D-myo-inositol 3,4-bisphosphate(5-)
- BiGG PI34P4Pn_cho (Phosphatidylinositol-3,4-bisphosphate 4-phosphatase, nuclear): Phosphate + 1-phosphatidyl-1D-myo-inositol 3-phosphate(3-) = H2O H2O + 1-phosphatidyl-1D-myo-inositol 3,4-bisphosphate(5-)
